Biosynthesis of spectinabilin, orinocin, SNF4435C, SNF4435D in Streptomyces orinoci

Organism: Streptomyces orinoci (NCBI taxon 67339)
Biosynthetic class: PKS, Type I
Locus: AM778535.1. Evidence linking the locus to the compound: Heterologous expression
Annotation: completeness complete, quality questionable.

Compounds
spectinabilin: C28H31NO6, 477.2151 Da; SMILES COC1=C(C)C(=O)C(C)=C(O1)C1C\C(CO1)=C\C(\C)=C\C(\C)=C\C(\C)=C\C1=CC=C(C=C1)N(=O)=O; bioactivity: anthelmintic, antiprotozoal, antiviral; database ids npatlas:NPA01602
orinocin: C19H19NO6, 357.1212 Da; SMILES COC1=C(C)C(=O)C(C)=C(O1)[C@H]1C\C(CO1)=C\C1=CC=C(C=C1)N(=O)=O; bioactivity: anthelmintic, antiprotozoal, antiviral; database ids npatlas:NPA011246
SNF4435C: C28H31NO6, 477.2151 Da; SMILES [H][C@]12C(C)=CC(C)=C[C@@]1(C)[C@@H](C1=CC=C(C=C1)N(=O)=O)[C@@]21CO[C@H](C1)C1=C(C)C(=O)C(C)=C(OC)O1; bioactivity: anthelmintic, antiprotozoal, antiviral, immunosuppressive; database ids npatlas:NPA019666, chemspider:8088555
SNF4435D: C28H31NO6, 477.2151 Da; SMILES [H][C@]12C(C)=CC(C)=C[C@@]1(C)[C@@H](C1=CC=C(C=C1)N(=O)=O)[C@@]21CO[C@@H](C1)C1=C(C)C(=O)C(C)=C(OC)O1; bioactivity: anthelmintic, antiprotozoal, antiviral, immunosuppressive; database ids npatlas:NPA01579, chemspider:8226279

The AT domain within module 6 is inactive and thus module 6 uses the AT domain from module 5.

Genes, in cluster order
norD (CAO85889.1; 129 aa, + strand): regulator protein NorD
norE (CAO85890.1; 616 aa, - strand): aryl-coA ligase. predicted role: biosynthetic, additional; domain order AMP-binding
norF (CAO85891.1; 338 aa, + strand): N-oxygenase. predicted role: biosynthetic, additional; domains AurF
norJ (CAO85892.1; 354 aa, + strand): NorJ protein
norA (CAO85893.1; 1897 aa, + strand): modular polyketide synthase NorA. predicted role: biosynthetic; domain order PKS_PP - PKS_KS(Modular-KS) - PKS_AT - PKS_DH - PKS_KR - PKS_PP
norG (CAO85894.1; 703 aa, + strand): PABA synthase. predicted role: biosynthetic, additional
norH (CAO85895.1; 406 aa, + strand): cytochrome P-450 monooxygenase. predicted role: biosynthetic, additional; domains p450
norA_ (CAO85896.1; 3625 aa, + strand): protein modular polyketide synthase NorA'. predicted role: biosynthetic; domain order PKS_Docking_Nterm - PKS_KS(Modular-KS) - PKS_AT - PKS_DH - PKS_KR - ACP - PKS_KS(Modular-KS) - PKS_AT - PKS_DH - PKS_KR - PKS_PP - PKS_Docking_Cterm
norB (CAO85897.1; 2174 aa, + strand): modular polyketide synthase NorB. predicted role: biosynthetic; domain order PKS_KS(Modular-KS) - PKS_AT - PKS_DH - PKS_ER - PKS_KR - ACP - PKS_Docking_Cterm
norC (CAO85898.1; 2266 aa, + strand): modular polyketide synthase NorC. predicted role: biosynthetic; domain order PKS_Docking_Nterm - PKS_KS(Modular-KS) - PKS_AT - ACP - PKS_KS(Modular-KS) - PKS_AT - PKS_PP - Thioesterase
norI (CAO85899.1; 230 aa, + strand): methyltransferase NorI

Assembly line
Module 1 on norA (PKS modular): ketosynthase - acyltransferase - ketoreductase (stereochemistry A) - dehydratase - ACP. iterative
Module 2 on norA_ (PKS modular): ketosynthase - acyltransferase - ketoreductase (stereochemistry A) - dehydratase - ACP
Module 3 on norA_ (PKS modular): ketosynthase - acyltransferase - ketoreductase (stereochemistry A) - dehydratase - ACP
Module 4 on norB (PKS modular): ketosynthase - acyltransferase - ketoreductase (stereochemistry A) - dehydratase - enoylreductase - ACP
Module 5 on norC (PKS modular): ketosynthase - acyltransferase - ACP
Module 6 on norC (PKS trans at): ketosynthase - ACP

References: PMID 17763486, PMID 19651421, PMID 24402879, PMID 11897600, PMID 5593974, PMID 11560371, PMID 20094652, PMID 23968564